Drug: Apazone (USAN)
KEGG drug D02966
Also called: Azapropazone (INN); Prolixan (TN)

Properties:
  Formula: C16H20N4O2
  Exact mass: 300.1586
  Mol weight: 300.36

Efficacy:
  Anti-inflammatory

Classification:
  Anatomical Therapeutic Chemical (ATC) classification > M MUSCULO-SKELETAL SYSTEM > M01 ANTIINFLAMMATORY AND ANTIRHEUMATIC PRODUCTS > M01A ANTIINFLAMMATORY AND ANTIRHEUMATIC PRODUCTS, NON-STEROIDS > M01AX Other antiinflammatory and antirheumatic agents, non-steroids > M01AX04 Azapropazone

Comment:
  Pyrazolone derivative
  ATC code: M01AX04

Cross-references:
  CAS: 13539-59-8
  PubChem: 17397123
  ChEBI: 38010
  LigandBox: D02966
  J-GLOBAL: J8.123J
